CadR-PbrR regulon
Idiomarina loihiensis L2TR, RegPrecise 3

Biological process: Lead resistance; Cadmium resistance
Effector: Lead ion, (Pb2+); Cadmium, ion (Cd2+)
Regulator family: MerR
Regulator locus tag: IL0631, IL1243, IL1637
Regulog: CadR-PbrR - Alteromonadales
Regulator type: Transcription factor
Regulation mode: activator
Size: 6 genes in 3 operons
Method: comparative genomics reconstruction; positions are relative to the first gene's start codon

Regulated operons:
Operon czcD-lspA
  Site: ACCTTATAGTAACTTTATAGT at -161 (score 5.6)
  czcD (IL1636): Co/Zn/Cd efflux protein
  lspA (IL1635): Lipoprotein signal peptidase (EC 3.4.23.36)
Operon czcD2-lspA2
  Site: ACCTTATAGTAGCTTTATAGT at -61 (score 5.5)
  czcD2 (IL0632): Co/Zn/Cd efflux protein
  lspA2 (IL0633): Lipoprotein signal peptidase (EC 3.4.23.36)
Operon czcD2-lspA2
  Site: ACCTTATAGTAGCTTTATAGT at -61 (score 5.5)
  czcD2 (IL1242): Co/Zn/Cd efflux protein
  lspA2 (IL1241): Lipoprotein signal peptidase (EC 3.4.23.36)
